Reaction: UDP (MNXM1102128) + Xyloglucans-Galactose-23 (MNXM741473) = UDP-alpha-D-galactose (MNXM1104754) + Xyloglucans-Galactose-2 (MNXM728077)
Not balanced or not checked.
Compounds:
- UDP (MNXM1102128; chebi:58223), C9H11N2O12P2, charge -3, SMILES O=C1C=CN([C@@H]2O[C@H](COP(=O)([O-])OP(=O)([O-])[O-])[C@@H](O)[C@H]2O)C(=O)N1
- Xyloglucans-Galactose-23 (MNXM741473; seedM:cpd28359), C49H80O43*2, charge 0, SMILES [*]O[C@@H]1O[C@H](CO)[C@@H](O[C@@H]2O[C@H](CO[C@H]3OC[C@@H](O)[C@H](O)[C@H]3O[C@@H]3O[C@H](O)[C@H](O)[C@H](O)[C@H]3O)[C@@H](O[C@@H]3O[C@H](CO[C@H]4OC[C@@H](O)[C@H](O)[C@H]4O[C@@H]4O[C@H](O)[C@H](O)[C@H](O)[C@H]4O)[C@@H](O[C@@H]4O[C@H](CO[C@H]5OC[C@@H](O)[C@H](O)[C@H]5O)[C@@H](O[*])[C@H](O)[C@H]4O)[C@H](O)[C@H]3O)[C@H](O)[C@H]2O)[C@H](O)[C@H]1O
- UDP-alpha-D-galactose (MNXM1104754; chebi:66914), C15H22N2O17P2, charge -2, SMILES O=C1C=CN([C@@H]2O[C@H](COP(=O)([O-])OP(=O)([O-])O[C@H]3O[C@H](CO)[C@H](O)[C@H](O)[C@H]3O)[C@@H](O)[C@H]2O)C(=O)N1
- Xyloglucans-Galactose-2 (MNXM728077; seedM:cpd28358), C44H72O38*2, charge 0, SMILES [*]O[C@@H]1O[C@H](CO)[C@@H](O[C@@H]2O[C@H](CO[C@H]3OC[C@@H](O)[C@H](O)[C@H]3O)[C@@H](O[C@@H]3O[C@H](CO[C@H]4OC[C@@H](O)[C@H](O)[C@H]4O[C@@H]4O[C@H](O)[C@H](O)[C@H](O)[C@H]4O)[C@@H](O[C@@H]4O[C@H](CO[C@H]5OC[C@@H](O)[C@H](O)[C@H]5O)[C@@H](O[*])[C@H](O)[C@H]4O)[C@H](O)[C@H]3O)[C@H](O)[C@H]2O)[C@H](O)[C@H]1O

The same reaction in each source database:
- ModelSEED: UDP-galactose + Xyloglucans-Galactose-2 = UDP + H+ + Xyloglucans-Galactose-23
- ModelSEED: Xyloglucans-Galactose-2 + UDP-D-galactopyranose = UDP + H+ + Xyloglucans-Galactose-23

Names: RXN-12417.c; RXN-12417.g

Source identifiers: ModelSEED rxn22883, ModelSEED rxn22884, ModelSEED rxn42057
MetaNetX MNXR176410
